phosphoglycolate phosphatase
KEGG ortholog K22223
Symbol: pgp
EC: 3.1.3.18

[Reactions catalysed]
* 2-Phosphoglycolate + H2O <=> Glycolate + Orthophosphate (R01334)

[Pathways]
* Glyoxylate and dicarboxylate metabolism (map00630)
* Metabolic pathways (map01100)
* Biosynthesis of secondary metabolites (map01110)

[Functional classification]
* Enzymes > 3. Hydrolases > 3.1  Acting on ester bonds > 3.1.3  Phosphoric-monoester hydrolases > 3.1.3.18  phosphoglycolate phosphatase

[Cross-references]
* COG: COG0561
* GO: 0008967

[References]
* Kim Y et al. Structure- and function-based characterization of a new phosphoglycolate phosphatase from Thermoplasma acidophilum. J Biol Chem 279:517-26 (2004) doi:10.1074/jbc.M306054200
